# MAPK7 (mitogen-activated protein kinase 7)

Organism: Rattus norvegicus
Source: Phospho.ELM

Substrates and sites (1):
- Gja1 (gap junction protein, alpha 1): S255 DPYHATTGPLSPSKDCGSPKY; PMID 12637502
